D5 dopamine receptor protein (gene D5 dopamine receptor, UniProt Q28919, BMDBP02691)

Organism: Bos taurus
Type: enzyme
General function: Involved in receptor activity

Associated metabolites:
Dopamine